melibiose degradation

Organisms with evidence: Escherichia coli K-12 substr. MG1655
Source: MetaCyc

Reaction steps:
1. melibiose + H2O => D-galactopyranose + D-glucopyranose (EC 3.2.1.22; ALPHAGALACTOSID-RXN)
   enzyme: melibiose α-galactosidase [Mediterraneibacter gnavus E1], encoded by agaSK (RUGNEv3_61222)
   enzyme: α-galactosidase [Escherichia coli], encoded by melA (b4119); cofactors: Mn2+; activated by a thiol, 2-mercaptoethanol, NAD+; inhibited by Sn2+, 5-amino-5-deoxy-D-galactopyranoside, 1,5-dideoxy-1,5-imino-D-galactitol, p-hydroxymercuribenzoate, Ni2+, Zn2+, Cd2+; located in cytosol
   enzyme: α-galactosidase, gene not recorded (protein GalA); inhibited by Cu2+, Fe2+
   enzyme: alpha-galactosidase [Thermotoga maritima], encoded by galA

Genes (3): agaSK, melA, galA

Identifier: PWY0-1301
Pathway class: Sugar Degradation
Linked pathways: β-D-glucopyranose -> glucose and glucose-1-phosphate degradation; β-D-galactopyranose -> D-galactose degradation I (Leloir pathway)
Expected taxonomic range: Eukaryota; Bacteria; Archaea
References: PMID 5543331, 13416199

Summary:
Escherichia coli is able to utilize melibiose as a sole source of carbon. Melibiose is imported by the melibiose permease, MelB. The melibiose is then converted to β-D-glucose and β-D-galactose by the α-galactosidase encoded by melA.
